# dehydropreakuammicine esterase
KEGG ortholog K27781
Symbol: NS
EC: 3.1.1.123

Reactions catalysed:
  17-Dehydropreakuammicine + H2O <=> Norfluorocurarine + Methanol + CO2 (R13330)

Pathways:
  Indole alkaloid biosynthesis (map00901)
  Metabolic pathways (map01100)
  Biosynthesis of secondary metabolites (map01110)

Modules:
  Strychnine biosynthesis, geissoschizine => strychnine (M00980)

Functional classification:
  Enzymes > 3. Hydrolases > 3.1  Acting on ester bonds > 3.1.1  Carboxylic-ester hydrolases > 3.1.1.123  dehydropreakuammicine esterase

References:
  Hong B et al. Biosynthesis of strychnine. Nature 607:617-622 (2022) PMID:35794473
